rpl11 (ZFIN:ZDB-GENE-040625-147)
Organism: Danio rerio
Type: Gene Ontology causal activity model

Annotated activities:
- rpl11 acts causally upstream of or within glucose homeostasis [mutant phenotype: PMID 21114664]
- rpl11 acts causally upstream of or within hemoglobin biosynthetic process [mutant phenotype: PMID 25058426]
- rpl11 acts causally upstream of or within hemopoiesis [mutant phenotype: PMID 26484089]
- rpl11 acts causally upstream of or within apoptotic process [mutant phenotype: PMID 19129914]
- rpl11 acts causally upstream of or within erythrocyte differentiation [mutant phenotype: PMID 21114664]
- rpl11 acts causally upstream of or within chordate embryonic development [mutant phenotype: PMID 17183665]
- rpl11 acts causally upstream of or within erythrocyte development [mutant phenotype: PMID 26109203]
- rpl11 acts causally upstream of or within regulation of innate immune response [mutant phenotype: PMID 29581525]